A drug

Properties
- Type: Cellular therapy product

Efficacy
- Antineoplastic

Diseases
- Melanoma (BRAF V600 mutation positive)

Targets
- CD4
- CD8

Pathways of the targets
- Cytokine-cytokine receptor interaction (hsa04060)
- Hematopoietic cell lineage (hsa04640)
- T cell receptor signaling pathway (hsa04660)
- PD-L1 expression and PD-1 checkpoint pathway in cancer (hsa05235)

This drug is Lifileucel (USAN/INN).
KEGG drug D12833
Also called: Amtagvi (TN)

Classification
- Anatomical Therapeutic Chemical (ATC) classification > L ANTINEOPLASTIC AND IMMUNOMODULATING AGENTS > L01 ANTINEOPLASTIC AGENTS > L01X OTHER ANTINEOPLASTIC AGENTS > L01XL Antineoplastic cell and gene therapy > L01XL11 Lifileucel
- Target-based classification of drugs > Cell surface molecules and ligands > Other cell surface molecules > CD molecules > CD4
- Target-based classification of drugs > Cell surface molecules and ligands > Other cell surface molecules > CD molecules > CD8
- New drug approvals in the USA [br08319.html] > Cellular and gene therapy products
- New drug approvals in the USA, Europe and Japan [br08328.html] > Approval dates by FDA, EMA and PMDA

Comment
- Treatment of metastatic melanoma
- Human culture expanded activated tumor-derived autologous T cells for cell-based immunotherapy.
- ATC code: L01XL11
- Product: D12833<US>

Cross-references
- CAS: 2306267-74-1
- PubChem: 497621246
